MNXR182845: ATPReduct

Reaction: H(+) + ATP + Red-Thioredoxin = dATP + Ox-Thioredoxin + H2O
Mass and charge balanced.

The same reaction in each source database:
- ModelSEED rxn39245 (ATPReduct; Ribonucleotide reductase (ATP)): H2O + dATP + Ox-Thioredoxin = ATP + Red-Thioredoxin
